Ligand: CCN1
Organism: Homo sapiens
Protein name: CCN family member 1

Receptors in cell-cell communication lists:
1. ITGAV (Integrin alpha-V): listed by CellTalkDB, Cellinker (via LIANA), ConnectomeDB2025, EMBRACE (via LIANA), LIANA consensus, NicheNet v2, OmniPath ligrecextra, connectomeDB2020; secreted ligand; PMID 10821835, 11287419, 9446626
2. ITGB2 (Integrin beta-2): listed by CellTalkDB, Cellinker (via LIANA), ConnectomeDB2025, EMBRACE (via LIANA), LIANA consensus, NicheNet v2, OmniPath ligrecextra, connectomeDB2020; secreted ligand; inferred from the human pair; stimulation; PMID 12036876, 12736251
3. ITGB3 (Integrin beta-3): listed by CellTalkDB, Cellinker (via LIANA), ConnectomeDB2025, EMBRACE (via LIANA), LIANA consensus, NicheNet v2, OmniPath ligrecextra, connectomeDB2020; secreted ligand; stimulation; PMID 9446626, 11287419
4. ITGB5 (Integrin beta-5): listed by CellTalkDB, Cellinker (via LIANA), ConnectomeDB2025, EMBRACE (via LIANA), LIANA consensus, NicheNet v2, OmniPath ligrecextra, connectomeDB2020; secreted ligand; PMID 11287419, 16189514
5. ITGA5 (Integrin alpha-5): listed by CellTalkDB, Cellinker (via LIANA), EMBRACE (via LIANA), LIANA consensus, NicheNet v2, OmniPath ligrecextra, connectomeDB2020; secreted ligand; stimulation; PMID 9446626
6. ITGAM (Integrin alpha-M): listed by CellTalkDB, Cellinker (via LIANA), ConnectomeDB2025, LIANA consensus, NicheNet v2, OmniPath ligrecextra, connectomeDB2020; secreted ligand; inferred from the human pair; stimulation; PMID 12036876, 12736251
7. SDC4 (Syndecan-4): listed by Baccin 2019 (via LIANA), ConnectomeDB2025, ICELLNET v2, LIANA consensus, NicheNet v2, connectomeDB2020; Cell adhesion; secreted ligand; PMID 16275757
8. CAV1 (Caveolin-1): listed by CellTalkDB, EMBRACE (via LIANA), LIANA consensus, OmniPath ligrecextra; PMID 32196115
9. TLR2 (Toll-like receptor 2): listed by CellTalkDB, ConnectomeDB2025, LIANA consensus, NicheNet v2; PMID 32144270
10. TLR4 (Toll-like receptor 4): listed by CellTalkDB, ConnectomeDB2025, LIANA consensus, NicheNet v2; PMID 32144270
11. H3BM21: listed by OmniPath ligrecextra
12. ITGA2B (Integrin alpha-IIb): listed by NicheNet v2
13. ITGA2B+ITGB3: listed by Baccin 2019 (via LIANA)
14. ITGA6 (Integrin alpha-6): listed by NicheNet v2
15. ITGA6+ITGB1: listed by Baccin 2019 (via LIANA)
16. ITGAD (Integrin alpha-D): listed by NicheNet v2
17. ITGAD+ITGB2: listed by Baccin 2019 (via LIANA)
18. ITGAV+ITGB3: listed by Baccin 2019 (via LIANA)
19. ITGB1 (Integrin beta-1): listed by NicheNet v2
20. LRP1 (Prolow-density lipoprotein receptor-related protein 1): listed by ConnectomeDB2025; PMID 22363611